MNXR115946: reaction in the MetaNetX namespace

Reaction: hexadecanoyl-CoA + a [protein]-L-lysine = N(6)-hexadecanoyl-L-lysine residue + H(+) + CoA
Mass and charge balanced.
EC numbers: 2.3.1.M50

The same reaction in each source database:
- MetaCyc GLYCOPROTEIN-N-PALMITOYLTRANSFERASE-RXN: palmitoyl-CoA + a [protein]-L-lysine => a [protein]-N6-palmitoyl-L-lysine + coenzyme A + H+
